Ketoconazole
Colinus virginianus, Comparative Toxicogenomics Database, MeSH D007654

Ketoconazole results in increased expression of protein:
- CYP1A1, CYP1A2 (PMID 7986207)
- CYP4A1 (PMID 9972464)

Interactions in context:
- Ketoconazole inhibits the reaction [propiconazole results in increased expression of and results in increased activity of CYP1A1 protein] (PMID 9972464)
- Ketoconazole inhibits the reaction [vinclozolin results in increased expression of and results in increased activity of CYP1A1 protein] (PMID 9972464)
